Organism: Stenotrophomonas maltophilia (strain R551-3)

Sub-pathway: S-adenosyl-L-methionine from L-methionine
Step 1 of 1: S-adenosylmethionine synthase, gene metK (Smal_0630), UniProt B4SK03, EC 2.5.1.6
  L-methionine + ATP + H2O = S-adenosyl-L-methionine + phosphate + diphosphate [RHEA:21080]
  Cofactors: Mg(2+), K(+)
  Location: Cytoplasm
  Function: Catalyzes the formation of S-adenosylmethionine (AdoMet) from methionine and ATP. The overall synthetic reaction is composed of two sequential steps, AdoMet formation and the subsequent tripolyphosphate hydrolysis which occurs prior to release of AdoMet from the enzyme.
  Evidence for the pathway: by sequence model

Pathway: S-adenosyl-L-methionine biosynthesis (amino-acid biosynthesis) in Stenotrophomonas maltophilia (strain R551-3).
